MNXR183861: sulfoquinovosidase

Reaction: 6-sulfo-D-quinovose + 1,2-Diacyl-sn-glycerol = SULFOQUINOVOSYLDIACYLGLYCEROL + H2O
Mass and charge balanced.
Compounds:
- 6-sulfo-D-quinovose (MNXM1372426; chebi:77132), C6H11O8S, charge -1, SMILES O=S(=O)([O-])C[C@H]1OC(O)[C@H](O)[C@@H](O)[C@@H]1O
- 1,2-Diacyl-sn-glycerol (MNXM738571; seedM:cpd11423), C5H6O5*2, charge 0, SMILES [*]C(=O)OCC(CO)OC([*])=O
- SULFOQUINOVOSYLDIACYLGLYCEROL (MNXM727060; seedM:cpd28163), C11H15O12S*2, charge -1, SMILES [*]C(=O)OC[C@H](CO[C@H]1O[C@H](CS(=O)(=O)[O-])[C@@H](O)[C@H](O)[C@H]1O)OC([*])=O
- H2O (WATER; mnx:WATER), H2O, charge 0, SMILES [H]O[H]
EC numbers: 3.2.1.199 (sulfoquinovosidase)

The same reaction in each source database:
- ModelSEED rxn41105: H2O + SULFOQUINOVOSYLDIACYLGLYCEROL = 1,2-Diacyl-sn-glycerol + sulfoquinovose
